STE23 (SGD:S000004381)
Organism: Saccharomyces cerevisiae S288C
Type: Gene Ontology causal activity model

Annotated activities:
- STE23 has metalloendopeptidase activity [PMID 19750477]
- STE23 acts in peptide pheromone maturation (input MFA1) [PMID 7569998]
- STE23 has zinc ion binding [PMID 30358795]
Other statements:
- STE23 (located in mitochondrion) [PMID 26928762]